EC 3.4.21.89: Signal peptidase I (BRENDA) (part 3 of 8)
Reaction: Cleavage of hydrophobic, N-terminal signal or leader sequences

Substrates and products (continued):
- Pre-beta-lactamase + H2O -> beta-Lactamase + ?; Escherichia coli, Escherichia coli MC1061/pRD8 [Tschantz 1994]
- Pre-lambda phage receptor + H2O -> Lambda Phage receptor + ?; Escherichia coli [Tschantz 1994]
- pre-maltose binding protein + H2O -> maltose binding protein + signal peptide (the maltose binding protein (MBP) is mutated to introduce aromatic amino acids (tryptophan, tyrosine and phenylalanine) at P2' of the signal peptidase I cleavage sequence. All mutants with aromatic amino acids at P2' are exported less efficiently as indicated by a slight increase in precursor protein in vivo. Binding of LepB to peptides that encompass the MBP cleavage site are analysed using surface plasmon resonance. The presence of phenylalanine and tyrosine at P2', but not tryptophan, increase to a small extent the amount of preMBP in the sample); Escherichia coli [Musik 2019]
- Precursor of pea cytochrome f + H2O -> Pea cytochrome f + ?; Escherichia coli [Anderson 1991]
- Precursor of the 23kd photosystem II protein + H2O -> 23kd Photosystem II protein + ?; Escherichia coli [Halpin 1989]
- Precursor of the leucine-binding protein + H2O -> Leucine-binding protein + ?; Escherichia coli, Escherichia coli MC1061/pRD8 [Tschantz 1994]
- Precursors of the exported proteins Skp of E. coli + H2O -> Exported proteins Skp of E. coli + ? (processed at the authentic site); Rhodobacter capsulatus [Wieseler 1992]
- Premaltose-binding protein + H2O -> Maltose-binding protein + ?; Escherichia coli, Escherichia coli MC1061 [Tschantz 1994, Talarico 1991, Wickner 1987, Dev 1990]
- preprotein substrate PONA + H2O -> protein substrate PONA + ?; Escherichia coli, Bacillus subtilis [Carlos 2000]
- Pro-OmpA + H2O -> OmpA + ?; Escherichia coli [Tschantz 1994]
- Pro-OmpA + H2O -> OmpA + ? (of E. coli); Rhodobacter capsulatus [Wieseler 1992]
- pro-ompA-nuclease + H2O -> ompA-nuclease + ?; Escherichia coli, Bacillus amyloliquefaciens, Staphylococcus aureus, Bacillus subtilis [Gallagher 2001, Chu 2002, Bruton 2003, Carlos 2000, Klenotic 2000, Dalbey 1997]
- pro-ompA-nuclease + H2O -> ompA-nuclease + ? (excellent substrate for microsomal signal peptidase); Gallus gallus [Dalbey 1997]
- pro-ompA-nuclease + H2O -> ompA-nuclease + ? (hybrid secretory precursor, best substrate in vitro, fusion protein consisting of the signal peptide of the E. coli outer membrane protein A OmpA attached to the Staphylococcus aureus nuclease A protein); Escherichia coli [Suciu 1997]
- pro-ompA-nuclease + H2O -> ompA-nuclease + ? (hybrid secretory precursor, best substrate in vitro, fusion protein consisting of the signal peptide of the Escherichia coli outer membrane protein A OmpA attached to the Staphylococcus aureus nuclease A protein); Escherichia coli [Dalbey 1997]
- pro-OmpA-nuclease A + H2O -> OmpA-nuclease A + ?; Escherichia coli [Chatterjee 1995, Tschantz 1995]
- pro-rem + H2O -> signal peptide + rem (Rev-like export protein encoded by mouse mammary tumor virus. Mutations at both glycosylation positions eliminate detectable rem glycosylation without effect on SP cleavage. Rem protein expression constructs with mutations at position -1, relative to the predicted cleavage site, i.e. G98R or both positions -1 and -3, V96R/G98R are not cleaved by SP-I); Mus musculus [Byun 2010]
- propolylipoprotein signal peptide + H2O -> ?; Escherichia coli [Novak 1988]
- PsbO precursor protein + H2O -> mature PcpO + signal peptide (Zea mays oxygen-evolving enhancer protein 3-1, chloroplastic. Activity is reduced below 10% in Pbs mutant A83L); Arabidopsis thaliana [Midorikawa 2014]
- requirements for substrate recognition by bacterial leader peptidase; products: (not stated); Escherichia coli [Dierstein 1986]
- signal peptidase I + H2O -> SPase37-204 (self-cleavage, results in a truncated product); Streptococcus pneumoniae [Zheng 2002]
- signal peptides from preproteins + H2O -> mature proteins; Escherichia coli [Geukens 2004, Stein 2000, Gallagher 2001]
- signal peptides from preproteins + H2O -> mature proteins (cleaves the precursors of many membrane and secreted proteins to their mature products, including most bacterial pre-proteins, yeast pre-acid phosphatase, honeybee pre-pro-mellitin, and human pre-hormones such as pre-pro-insulin, pre-growth hormone, preinterferon and others, can cleave several thylakoidal precursor proteins); Escherichia coli [Dalbey 1997]
- SpsB + H2O -> ? (self-cleavage); Staphylococcus aureus [Rao 2009]
- Staphylococcus epidermidis SceD preprotein + H2O -> Staphylococcus epidermidis SceD protein + SceD protein prepeptide fragment (specific cleavage at a single cleavage site located at the A-S bond); Staphylococcus aureus [Rao 2009]
- streptokinase precursor + H2O -> streptokinase (extracellular protein, produced in pathogenic streptococci prestreptokinase is the native substrate); Streptococcus pneumoniae [Zheng 2002]
- synaptobrevin + H2O -> ? (tail-anchored integral membrane protein); Canis lupus familiaris [Nilsson 2002]
- Thylakoid lumen protein precursors + H2O -> Thylakoid lumen protein + ?; Escherichia coli [Halpin 1989]
- Toc75 + H2O -> ?; Arabidopsis thaliana [Shipman 2009]
- tosyl-Gly-Pro-Lys-p-nitroanilide + H2O -> tosyl-Gly-Pro-Lys + p-nitroaniline (chromozym PL); Pseudomonas aeruginosa [Engel 1998]
- Val-Leu-Lys-p-nitroanilide + H2O -> Val-Leu-Lys + p-nitroaniline (chromozym PL); Pseudomonas aeruginosa, Pseudomonas aeruginosa PA103-29 [Engel 1998]
- VsiSP-mTNFalpha + H2O -> ?; Streptomyces lividans [Geukens 2004]
- Y-NO2-FSASALAKIK-2-aminobenzoyl-NH2 + H2O -> Y-NO2-FSASALA + KIK-2-aminobenzoyl-NH2; Escherichia coli [Stein 2000]
- YFSASALA-4-methylcoumarin-7-amide + H2O -> YFSASALA + 7-amino-4-methylcoumarin; Escherichia coli [Stein 2000]

Activators (+):
- no significant difference in expression levels in the presence and absence of deuterium oxide. Elevated temperature enhances enzyme degradation, at 37°C, the protein is autolysed and degraded more than at 22°C; Escherichia coli [Musial-Siwek 2008a]
- the activity of the truncated SpsB increases in the presence of a non-ionic detergent; Staphylococcus aureus [Rao 2009]
- Aprotinin; Pseudomonas aeruginosa [Engel 1998]
- bestatin; Pseudomonas aeruginosa [Engel 1998]
- dodecylphosphocholine (at 37°C, degradation occurs to a lesser extent in dodecylphosphocholine micelles than in Triton X-100 or n-octyl-beta-D-glucopyranoside); Escherichia coli [Musial-Siwek 2008a]
- EDTA; Pseudomonas aeruginosa [Engel 1998]
- EGTA; Pseudomonas aeruginosa [Engel 1998]
- Elastinal; Pseudomonas aeruginosa [Engel 1998]
- n-octyl-beta-D-glucopyranoside; Escherichia coli [Musial-Siwek 2008a]
- phosphatidylethanolamine (is required to maintain activity of the membrane-incorporated signal-peptidase (full-length signal peptidase I incoporated into phospholipid vesicles). Maximal activity is achieved at about 55% phosphatidylethanolamine); Escherichia coli [Wang 2004]
- Phospholipids (stimulate); Escherichia coli [Tschantz 1995]
- Phospholipids (stimulates enzymatic activity); Streptococcus pneumoniae [Peng 2001]
- Triton X-100; Escherichia coli [Musial-Siwek 2008a]
- Triton X-100 (stimulates activity with pro-OmpA-nuclease A or a peptide substrate); Escherichia coli [Tschantz 1995]
- Triton X-100 (strongly stimulated by detergents); Escherichia coli [Carlos 2000]

Inhibitors (-):
- Ser90 and Asp153 are essential for catalysis; Escherichia coli [Dalbey 1991]
- a mutant maltose-binding protein species with Pro at the +1 position interferes with the activity of signal peptidase in vivo, the mutant protein is not processed at either the normal site or an upstream alternate site previously identified, induced synthesis of this protein is inhibitory to cell growth and causes a pleiotrophic defect in processing of all nonlipoprotein precursors examined; Escherichia coli [Muller 1992]
- a substrate based peptide aldehyde inhibits signal peptidases with a lower IC(50) value than other lipopeptides; Staphylococcus aureus [Buzder-Lantos 2009]
- beta-lactam antibiotics, one of the most important class of human therapeutics, act via the inhibition of penicillin-binding proteins (PBPs). Bacterial type I signal peptidase is evolutionarily related to the PBPs, but the stereochemistry of its substrates and its catalytic mechanism suggest that beta-lactams with the 5S stereochemistry, as opposed to the 5R stereochemistry of the traditional beta-lactams, are required for inhibition. Synthesis and evaluation of a variety of 5S penem derivatives and identify several with promising activity against both a Gram-positive and a Gram-negative bacterial pathogen, overview. The 5S beta-lactams possess significant antibacterial activity; Escherichia coli [Yeh 2018]
- beta-lactam antibiotics, one of the most important class of human therapeutics, act via the inhibition of penicillin-binding proteins (PBPs). Bacterial type I signal peptidase is evolutionarily related to the PBPs, but the stereochemistry of its substrates and its catalytic mechanism suggest that beta-lactams with the 5S stereochemistry, as opposed to the 5R stereochemistry of the traditional beta-lactams, are required for inhibition. Synthesis and evaluation of a variety of 5S penem derivatives and identify several with promising activity against both a Gram-positive and a Gram-negative bacterial pathogen, overview. The 5S beta-lactams possess significant antibacterial activity, MIC values against Staphylococcus epidermidis, overview; Staphylococcus epidermidis [Yeh 2018]
- beta-lactam antibiotics, one of the most important class of human therapeutics, act via the inhibition of penicillin-binding proteins (PBPs). Bacterial type I signal peptidase is evolutionarily related to the PBPs, but the stereochemistry of its substrates and its catalytic mechanism suggest that beta-lactams with the 5S stereochemistry, as opposed to the 5R stereochemistry of the traditional beta-lactams, are required for inhibition. Synthesis and evaluation of a variety of 5S penem derivatives and identify several with promising activity against both a Gram-positive and a Gram-negative bacterial pathogen, overview. The 5S beta-lactams possess significant antibacterial activity, MIC values against Yersinia pestis, overview; Yersinia pestis [Yeh 2018]
- but site-directed mutagenesis implicates a Ser/Lys catalytic dyad in activity; Escherichia coli [Tschantz 1993]
- but site-directed mutagenesis implicates a Ser/Lys catalytic dyad in activity; unaffected by inhibitors of most serine peptidases; Escherichia coli [Tschantz 1994]
- inhibition by a synthetic substrate-based peptide aldehyde with IC50 of 0.009 mM and 0.013 mM for Sip2 and Sip3, respectively; Staphylococcus epidermidis [Bockstael 2009a]
- not inhibited by any commercially available peptidase inhibitor including o-phenanthroline, ethylenediamine tetraacetic acid, phosphoramidon, 2,6-pyridine dicarboxylic acid, bestatin, tosyl-amido-2-phenylethyl chloromethyl ketone, 1-chloro-3-tosylamido-7-amino-2-heptanone hydrochloride, phenylmethylsulfonyl fluoride, 4-(amidinophenyl)methanesulfonyl fluoride, N-carbobenzyloxy-L-phenylalanyl chloromethyl ketone, dichloroisocoumarin, elastatinal, aprotinin, chymostatin, leupeptin, antipain dihydrochloride, iodoacetamide, N-ethyl maleimide, L-trans-epoxysuccinyl-leucylamido (4-guanidino) butane, 1,2-epoxy-3-(p nitrophenoxy)propane, pepstatin, and diaxoacetyl-DL-norleucine methyl ester; Escherichia coli [Dalbey 1997]
- not inhibited by any commercially available peptidase inhibitor including o-phenanthroline, ethylenediamine tetraacetic acid, phosphoramidon, 2,6-pyridine dicarboxylic acid, bestatin, tosyl-amido-2-phenylethyl chloromethyl ketone, 1-chloro-3-tosylamido-7-amino-2-heptanone hydrochloride, phenylmethylsulfonyl fluoride, 4-(amidinophenyl)methanesulfonyl fluoride, N-carbobenzyloxy-L-phenylalanyl chloromethyl ketone, dichloroisocoumarin, elastatinal, aprotinin, chymostatin, leupeptin, antipain dihydrochloride, iodoacetamide, N-ethylmaleimide, L-trans-epoxysuccinyl-leucylamido (4-guanidino) butane, 1,2-epoxy-3-(p nitrophenoxy)propane, pepstatin, and diaxoacetyl-DL-norleucine methyl ester; Bacillus subtilis [Dalbey 1997]
- not inhibited by classical protease inhibitors such as phenylmethyl sulfonyl fluoride, tosyl-amido-2-phenylethylchloromethylketone, EDTA, o-phenanthroline, N-ethylmaleimide, dinitrophenol, carboxyphenanthroline, or 2,6-pyridinecarboxylic acid; Escherichia coli [Dalbey 1992]
- not inhibited by thiol-, carboxyl-, or metalloproteinase inhibitors; Pseudomonas aeruginosa [Engel 1998]
- scarcely inhibited by treatment with: N-acetylimidazole, iodoacetic acid, 5,5'-dithiobis(2-nitrobenzoic acid), succinic anhydride, 2,4,6-trinitrobenzenesulfonate; Escherichia coli [Kim 1995]
- several classes of inhibitors exist for SPase: krisynomycin and the arylomycin family represent natural product inhibitors, whereas 5S penems peptide substrate mimics and a beta-aminoketone are synthetic inhibitors; Actinomyces sp., Bacillus anthracis, Bacillus cereus, Clostridioides difficile, Corynebacterium diphtheriae, Enterococcus faecalis, Enterococcus sp., Escherichia coli, Lacticaseibacillus rhamnosus, Listeria monocytogenes, Pseudomonas aeruginosa, Staphylococcus aureus, Staphylococcus epidermidis, Streptococcus agalactiae, Streptococcus gallolyticus, Streptococcus pneumoniae, Streptococcus pyogenes [Walsh 2016]
- strain identifiers and MIC values of arylomycin A-C16 and ciprofloxacin for the 30-member Yersinia pestis panel, overview. The MIC values increase with decreasing temperature; Yersinia pestis [Steed 2015]
- synthesis of a 5S penem from 6-aminopenicillanic acid, structure-activity relationships, overview; Staphylococcus epidermidis RP62A [Harris 2009]
- (3S)-3-((1R)-1-[(N-decanoyl-L-prolyl-L-threonyl-L-alanyl-L-asparaginyl)amino]ethyl)azetidin-2-one (beta-lactam lipopeptide, 57% inhibition at 0.1 mM); Staphylococcus aureus [Crauste 2011]
- (3S)-3-((1S)-1-[(N-decanoyl-L-prolyl-L-threonyl-L-alanyl-L-asparaginyl)amino]ethyl)azetidin-2-one (beta-lactam lipopeptide, 47% inhibition at 0.1 mM); Staphylococcus aureus [Crauste 2011]
- (5S,6S) penem (beta-lactam inhibitor); Escherichia coli [Paetzel 1998]
- (5S,6S)-3-[(2-aminoethyl)sulfanyl]-6-[(1R)-1-hydroxyethyl]-7-oxo-4-thia-1-azabicyclo[3.2.0]hept-2-ene-2-carboxylic acid; Staphylococcus epidermidis, Yersinia pestis [Yeh 2018]
- (5S,6S)-3-[(2-aminoethyl)sulfanyl]-6-[(1R)-1-hydroxyethyl]-7-oxo-4-thia-1-azabicyclo[3.2.0]hept-2-ene-2-carboxylic acid (IC50 is 0.00063 mg/l); Escherichia coli [Yeh 2018]
- (5S,6S)-3-[[2-(carbamoyloxy)ethyl]sulfanyl]-6-[(1R)-1-hydroxyethyl]-7-oxo-4-thia-1-azabicyclo[3.2.0]hept-2-ene-2-carboxylic acid; Staphylococcus epidermidis, Yersinia pestis [Yeh 2018]
- (5S,6S)-3-[[2-(carbamoyloxy)ethyl]sulfanyl]-6-[(1R)-1-hydroxyethyl]-7-oxo-4-thia-1-azabicyclo[3.2.0]hept-2-ene-2-carboxylic acid (IC50 is 0.00096 mg/l); Escherichia coli [Yeh 2018]
- (5S,6S)-3-[[2-(dimethylamino)ethyl]sulfanyl]-6-[(1R)-1-hydroxyethyl]-7-oxo-4-thia-1-azabicyclo[3.2.0]hept-2-ene-2-carboxylic acid; Staphylococcus epidermidis, Yersinia pestis [Yeh 2018]
- (5S,6S)-3-[[2-(dimethylamino)ethyl]sulfanyl]-6-[(1R)-1-hydroxyethyl]-7-oxo-4-thia-1-azabicyclo[3.2.0]hept-2-ene-2-carboxylic acid (IC50 is 0.00395 mg/l); Escherichia coli [Yeh 2018]
- (5S,6S)-3-[[3-(dimethylcarbamoyl)cyclopentyl]sulfanyl]-6-[(1R)-1-hydroxyethyl]-7-oxo-4-thia-1-azabicyclo[3.2.0]hept-2-ene-2-carboxylic acid; Staphylococcus epidermidis, Yersinia pestis [Yeh 2018]
- (5S,6S)-3-[[3-(dimethylcarbamoyl)cyclopentyl]sulfanyl]-6-[(1R)-1-hydroxyethyl]-7-oxo-4-thia-1-azabicyclo[3.2.0]hept-2-ene-2-carboxylic acid (IC50 is 0.00122 mg/l); Escherichia coli [Yeh 2018]
- (5S,6S)-6-[(1R)-1-hydroxyethyl]-3-([2-[(iminomethyl)amino]ethyl]sulfanyl)-7-oxo-4-thia-1-azabicyclo[3.2.0]hept-2-ene-2-carboxylic acid; Staphylococcus epidermidis, Yersinia pestis [Yeh 2018]
- (5S,6S)-6-[(1R)-1-hydroxyethyl]-3-([2-[(iminomethyl)amino]ethyl]sulfanyl)-7-oxo-4-thia-1-azabicyclo[3.2.0]hept-2-ene-2-carboxylic acid (IC50 is 0.00104 mg/l); Escherichia coli [Yeh 2018]
- (5S,6S)-6-[(1R)-1-hydroxyethyl]-3-[(2-hydroxyethyl)sulfanyl]-7-oxo-4-thia-1-azabicyclo[3.2.0]hept-2-ene-2-carboxylic acid; Staphylococcus epidermidis, Yersinia pestis [Yeh 2018]
- (5S,6S)-6-[(1R)-1-hydroxyethyl]-3-[(2-hydroxyethyl)sulfanyl]-7-oxo-4-thia-1-azabicyclo[3.2.0]hept-2-ene-2-carboxylic acid (IC50 is 0.00149 mg/l); Escherichia coli [Yeh 2018]
- (5S,6S)-6-[(1R)-1-hydroxyethyl]-3-[[2-(methylamino)ethyl]sulfanyl]-7-oxo-4-thia-1-azabicyclo[3.2.0]hept-2-ene-2-carboxylic acid; Staphylococcus epidermidis, Yersinia pestis [Yeh 2018]
- (5S,6S)-6-[(1R)-1-hydroxyethyl]-3-[[2-(methylamino)ethyl]sulfanyl]-7-oxo-4-thia-1-azabicyclo[3.2.0]hept-2-ene-2-carboxylic acid (IC50 is 0.00637 mg/l); Escherichia coli [Yeh 2018]
- (5S,6S)-6-[(1R)-1-hydroxyethyl]-7-oxo-3-[[(1R)-3-oxocyclopentyl]sulfanyl]-4-thia-1-azabicyclo[3.2.0]hept-2-ene-2-carboxylic acid; Staphylococcus epidermidis, Yersinia pestis [Yeh 2018]
- (5S,6S)-6-[(1R)-1-hydroxyethyl]-7-oxo-3-[[(1R)-3-oxocyclopentyl]sulfanyl]-4-thia-1-azabicyclo[3.2.0]hept-2-ene-2-carboxylic acid (IC50 is 0.00116 mg/l); Escherichia coli [Yeh 2018]
- (5S,6S)-6-[(1R)-1-hydroxyethyl]-7-oxo-3-[[(3R)-pyrrolidin-3-yl]sulfanyl]-4-thia-1-azabicyclo[3.2.0]hept-2-ene-2-carboxylic acid; Staphylococcus epidermidis, Yersinia pestis [Yeh 2018]
- (5S,6S)-6-[(1R)-1-hydroxyethyl]-7-oxo-3-[[(3R)-pyrrolidin-3-yl]sulfanyl]-4-thia-1-azabicyclo[3.2.0]hept-2-ene-2-carboxylic acid (IC50 is 0.00175 mg/l); Escherichia coli [Yeh 2018]
- (5S,6S)-6-[(1R)-1-hydroxyethyl]-7-oxo-3-[[(3S)-pyrrolidin-3-yl]sulfanyl]-4-thia-1-azabicyclo[3.2.0]hept-2-ene-2-carboxylic acid; Staphylococcus epidermidis, Yersinia pestis [Yeh 2018]
- (5S,6S)-6-[(1R)-1-hydroxyethyl]-7-oxo-3-[[(3S)-pyrrolidin-3-yl]sulfanyl]-4-thia-1-azabicyclo[3.2.0]hept-2-ene-2-carboxylic acid (IC50 is 0.00080 mg/l); Escherichia coli [Yeh 2018]
- (5S,6S)-6-[(1R)-1-hydroxyethyl]-7-oxo-3-[[2-(pyridin-2-yl)ethyl]sulfanyl]-4-thia-1-azabicyclo[3.2.0]hept-2-ene-2-carboxylic acid; Staphylococcus epidermidis, Yersinia pestis [Yeh 2018]
- (5S,6S)-6-[(1R)-1-hydroxyethyl]-7-oxo-3-[[2-(pyridin-2-yl)ethyl]sulfanyl]-4-thia-1-azabicyclo[3.2.0]hept-2-ene-2-carboxylic acid (IC50 is 0.00131 mg/l); Escherichia coli [Yeh 2018]
- (5S,6S)-6-[(2R)-2-hydroxypropyl]-7-oxo-4-thia-1-azabicyclo[3.2.0]hept-2-ene-2-carboxylic acid; Staphylococcus epidermidis, Yersinia pestis [Yeh 2018]
- (5S,6S)-6-[(2R)-2-hydroxypropyl]-7-oxo-4-thia-1-azabicyclo[3.2.0]hept-2-ene-2-carboxylic acid (IC50 is 0.00299 mg/l); Escherichia coli [Yeh 2018]
- (5S,6S)-6-[(R)-acetoxyethyl]-penem-3-carboxylate; Legionella pneumophila [Lammertyn 2004]
- (NO2)YFSASALA (product inhibition); Escherichia coli [Stein 2000]
- (Z-LL)2-ketone (completely abolishes signal peptide peptidase-catalysed maturation of p23 to p21 in the case of wild-type); Homo sapiens [Pene 2009]
- 1,3-bis[(N-benzyloxycarbonyl-L-leucyl-leucyl)amino]acetone; Classical swine fever virus [Heimann 2006]
- 1-(2,5-dichlorophenyl)-3-(dimethylamino)propan-1-one (overexpression of lepB reduces the susceptibility of Mycobacterium tuberculosis to 1-(2,5-dichlorophenyl)-3-(dimethylamino)propan-1-one, and downregulation results in increased susceptibility. Treatment with 1-(2,5-dichlorophenyl)-3-(dimethylamino)propan-1-one leads to a rapid loss of viability and cell lysis. The compound has increased potency in nonreplicating cells, causing a reduction in viable cell numbers below the detection limit after 24 h); Mycobacterium tuberculosis [Ollinger 2012]
- 1-ethyl-3-(3-dimethylaminopropyl)carbodiimide; Escherichia coli [Kim 1995]
- 23 residue synthetic signal peptide of the M13 coat protein; Escherichia coli [Dalbey 1997]
- 4-nitrobenzyl (5S,6S)-6-(1-hydroxyethyl)-7-oxo-4-thia-1-azabicyclo[3.2.0]hept-2-ene-2-carboxylate; Staphylococcus epidermidis RP62A [Harris 2009]
- 4-nitrobenzyl (5S,6S)-6-[(1R)-1-(acetyloxy)ethyl]-7-oxo-4-thia-1-azabicyclo[3.2.0]hept-2-ene-2-carboxylate; Staphylococcus epidermidis RP62A [Harris 2009]
- 4-nitrobenzyl (5S,6S)-6-[(1R)-1-(butanoyloxy)ethyl]-7-oxo-4-thia-1-azabicyclo[3.2.0]hept-2-ene-2-carboxylate; Staphylococcus epidermidis RP62A [Harris 2009]
- 4-nitrobenzyl (5S,6S)-6-[(1R)-1-(ethoxymethoxy)ethyl]-7-oxo-4-thia-1-azabicyclo[3.2.0]hept-2-ene-2-carboxylate; Staphylococcus epidermidis RP62A [Harris 2009]
- 4-nitrobenzyl (5S,6S)-6-[(1R)-1-(methoxymethoxy)ethyl]-7-oxo-4-thia-1-azabicyclo[3.2.0]hept-2-ene-2-carboxylate; Staphylococcus epidermidis RP62A [Harris 2009]
- 4-nitrobenzyl (5S,6S)-6-[(1R)-1-[(2-methylbutanoyl)oxy]ethyl]-7-oxo-4-thia-1-azabicyclo[3.2.0]hept-2-ene-2-carboxylate; Staphylococcus epidermidis RP62A [Harris 2009]
- 4-nitrobenzyl (5S,6S)-6-[(1R)-1-[(2-methylpropanoyl)oxy]ethyl]-7-oxo-4-thia-1-azabicyclo[3.2.0]hept-2-ene-2-carboxylate; Staphylococcus epidermidis RP62A [Harris 2009]
- 4-nitrobenzyl (5S,6S)-6-[(1R)-1-[(acetyloxy)methoxy]ethyl]-7-oxo-4-thia-1-azabicyclo[3.2.0]hept-2-ene-2-carboxylate; Staphylococcus epidermidis RP62A [Harris 2009]
- 4-nitrobenzyl (5S,6S)-6-[(1R)-1-[(ethylcarbamoyl)oxy]ethyl]-7-oxo-4-thia-1-azabicyclo[3.2.0]hept-2-ene-2-carboxylate; Staphylococcus epidermidis RP62A [Harris 2009]
- 4-nitrobenzyl (5S,6S)-6-[(1R)-1-[(N-acetylalanyl)oxy]ethyl]-7-oxo-4-thia-1-azabicyclo[3.2.0]hept-2-ene-2-carboxylate; Staphylococcus epidermidis RP62A [Harris 2009]
- 4-nitrobenzyl (5S,6S)-6-[(1R)-1-[(N-acetylglycyl)oxy]ethyl]-7-oxo-4-thia-1-azabicyclo[3.2.0]hept-2-ene-2-carboxylate; Staphylococcus epidermidis RP62A [Harris 2009]
- 4-nitrobenzyl (5S,6S)-6-[(1R)-1-[(N-acetylisoleucyl)oxy]ethyl]-7-oxo-4-thia-1-azabicyclo[3.2.0]hept-2-ene-2-carboxylate; Staphylococcus epidermidis RP62A [Harris 2009]
- 4-nitrobenzyl (5S,6S)-6-[(1R)-1-[(N-acetylvalyl)oxy]ethyl]-7-oxo-4-thia-1-azabicyclo[3.2.0]hept-2-ene-2-carboxylate; Staphylococcus epidermidis RP62A [Harris 2009]
- 4-nitrobenzyl (5S,6S)-7-oxo-6-[(1R)-1-(propanoyloxy)ethyl]-4-thia-1-azabicyclo[3.2.0]hept-2-ene-2-carboxylate; Staphylococcus epidermidis RP62A [Harris 2009]
- 4-nitrobenzyl (5S,6S)-7-oxo-6-[(1R)-1-[(propan-2-ylcarbamoyl)oxy]ethyl]-4-thia-1-azabicyclo[3.2.0]hept-2-ene-2-carboxylate; Staphylococcus epidermidis RP62A [Harris 2009]
- 5S penem derivative (best inhibitor); Escherichia coli [Dalbey 1997]
- antipain; Escherichia coli [Ichihara 1986]
- arylomycin (while arylomycins have activity against a variety of Gram-positive and Gram-negative bacteria, mutations within SPase that ablate a hydrogen bond limit their spectrum); Actinomyces sp., Bacillus anthracis, Bacillus cereus, Clostridioides difficile, Corynebacterium diphtheriae, Enterococcus faecalis, Enterococcus sp., Escherichia coli, Lacticaseibacillus rhamnosus, Listeria monocytogenes, Pseudomonas aeruginosa, Streptococcus agalactiae, Streptococcus gallolyticus, Streptococcus pneumoniae, Streptococcus pyogenes [Walsh 2016]
- arylomycin (while arylomycins have activity against a variety of Gram-positive and Gram-negative bacteria, mutations within SPase that ablate a hydrogen bond limit their spectrum. The presence of Staphylococcus aureus proteins in the media fraction is inversely correlated with the arylomycin dose. Among the SPase secretome are many known virulence factors such as membrane damaging toxins, cell wall attached proteins for immune evasion, proteases that cleave host factors, and coagulases that promote prothrombin activation and may lead to protection from phagocytosis); Staphylococcus aureus [Walsh 2016]
- arylomycin (while arylomycins have activity against a variety of Gram-positive and Gram-negative bacteria, mutations within SPase that ablate a hydrogen bond limit their spectrum. The presence of Staphylococcus epidermidis proteins in the media fraction is inversely correlated with the arylomycin dose. Among the SPase secretome are many known virulence factors such as membrane damaging toxins, cell wall attached proteins for immune evasion, proteases that cleave host factors, and coagulases that promote prothrombin activation and may lead to protection from phagocytosis); Staphylococcus epidermidis [Walsh 2016]
- arylomycin A-C16 (Yersinia pestis strain KIM6+, unlike most Enterobacteriaceae, is susceptible to the arylomycins, a class of natural-product lipopeptide antibiotics that inhibit signal peptidase I (SPase). The arylomycin activity is conserved against a broad range of Yersinia pestis strains, overview. Alterations to each component of the Yersinia pestis lipopolysaccharide (O antigen, core, and lipid A) make at most only a small contribution to the unique sensitivity against arylomycin, also an increased affinity of the Yersinia pestis SPase for the antibiotic is not detected. Instead, the origins of the sensitivity can be traced to an increased dependence on SPase activity that results from high levels of protein secretion under physiological conditions. Deletion of the gene encoding the highly expressed cell adhesion protein Ail (locus tag y1324, UniProt ID Q8D0Z7) significantly alleviates sensitivity and overexpression of Ail or Escherichia coli maltose-binding protein then restores sensitivity, the arylomycin susceptibility of Yersinia pestis results from a temperature-dependent increase in protein secretion); Yersinia pestis [Steed 2015]
- arylomycin A-C16 (inhibition of enzyme results in an insufficient flux of proteins through the secretion pathway leading to mislocalization of proteins. Inhibition results in synergistic sensitivity when combined with an aminoglycoside); Escherichia coli, Staphylococcus aureus [Smith 2012]
- arylomycin A-C16 (secretion of proteins HtrA, PrsA, and SAOUHSC_01761 is induced by inhibitor treatment); Staphylococcus aureus [Schallenberger 2012]
- arylomycin A2; Staphylococcus aureus, Staphylococcus epidermidis [Rao 2009, Powers 2011]
- arylomycin A2 (0.01 mM, 90% inhibition); Arabidopsis thaliana [Midorikawa 2014]
- arylomycin A2 (a lipohexapeptide SPase I inhibitor); Staphylococcus epidermidis [Bockstael 2009b]
- arylomycin A2 (a lipohexapeptide SPase I inhibitor, complete inhibition of each of the isozymes at 0.0002 mM by 0.00625 mM inhibitor); Staphylococcus epidermidis [Bockstael 2009a]

References:
[Tschantz 1994] Tschantz, W.R.; Dalbey, R.E. Bacterial leader peptidase 1 (1994), Methods Enzymol., 244, 285-301.
[Tschantz 1993] Tschantz, W.R.; Sung, M.; Delgado-Partin, V.M.; Dalbey, R.E. A serine and a lysine residue implicated in the catalytic mechanism of the Escherichia coli leader peptidase (1993), J. Biol. Chem., 268, 27349-27354.
[Dalbey 1992] Dalbey, R.E.; von Heijne, G. Signal peptidases in prokaryotes and eukaryotes--a new protease family [published erratum appears in Trends Biochem Sci 1993 Jan;18(1):25] (1992), Trends Biochem. Sci., 17, 474-478.
[Dalbey 1991] Dalbey, R.E. Leader peptidase (1991), Mol. Microbiol., 51, 2855-2860.
[Muller 1992] Muller, M. Proteolysis in protein import and export: signal peptide processing in eu- and prokaryotes (1992), Experientia, 48, 118-129.
[Anderson 1991] Anderson, C.M.; Gray, J. Cleavage of the precursor of pea chloroplast cytochrome f by leader peptidase from Escherichia coli (1991), FEBS Lett., 280, 383-386.
[Wieseler 1992] Wieseler, B.; Schiltz, E.; Muller, M. Identification and solubilization of a signal peptidase from the phototrophic bacterium Rhodobacter capsulatus (1992), FEBS Lett., 298, 273-276.
[Chatterjee 1995] Chatterjee, S.; Suciu, D.; Dalbey, R.E.; Kahn, P.C.; Inouye, M. Determination of Km and kcat for signal peptidase I using a full length secretory precursor, pro-OmpA-nuclease A (1995), J. Mol. Biol., 254, 311-314.
[Tschantz 1995] Tschantz, W.R.; Paetzel, M.; Cao, G.; Suciu, D.; Inouye, M.; Dalbey, R.E. Characterization of a soluble, catalytically active form of Escherichia coli leader peptidase: requirement of detergent or phospholipid for optimal activity (1995), Biochemistry, 34, 3935-3941.
[Kim 1995] Kim, Y.T.; Muramatsu, T.; Takahashi, K. Leader peptidase from Escherichia coli: overexpression, characterization, and inactivation by modification of tryptophan residues 300 and 310 with N-bromosuccinimide (1995), J. Biochem., 117, 535-544.
[Talarico 1991] Talarico, T.L.; Dev, I.K.; Bassford, P.J.; Ray, R.H. Inter-molecular degradation of signal peptidase I in vitro (1991), Biochem. Biophys. Res. Commun., 181, 650-656.
[Wickner 1987] Wickner, W.; Moore, K.; Dibb, N.; Geissert, D.; Rice, M. Inhibition of purified Escherichia coli leader peptidase by the leader (signal) peptide of bacteriophage M13 procoat (1987), J. Bacteriol., 169, 3821-3822.
[Halpin 1989] Halpin, C.; Elderfield, P.D.; James, H.E.; Zimmermann, R.; Dunbar, B.; Robinson, C. The reaction specificities of the thylakoidal processing peptidase and Escherichia coli leader peptidase are identical (1989), EMBO J., 82, 3917-3921.
[Dev 1990] Dev, I.K.; Ray, P.H.; Novak, P. Minimum substrate sequence for signal peptidase I of Escherichia coli (1990), J. Biol. Chem., 265, 20069-20072.
[Dierstein 1986] Dierstein, R.; Wickner, W. Requirements for substrate recognition by bacterial leader peptidase (1986), EMBO J., 5, 427-431.
[Novak 1988] Novak, P.; Dev, I.K. Degradation of a signal peptide by protease IV and oligopeptidase A (1988), J. Bacteriol., 170, 5067-5075.
[Geukens 2004] Geukens, N.; Frederix, F.; Reekmans, G.; Lammertyn, E.; Van Mellaert, L.; Dehaen, W.; Maes, G.; Anne, J. Analysis of type I signal peptidase affinity and specificity for preprotein substrates (2004), Biochem. Biophys. Res. Commun., 314, 459-467.
[Stein 2000] Stein, R.L.; Barbosa, M.D.F.S.; Bruckner, R. Kinetic and mechanistic studies of signal peptidase I from Escherichia coli (2000), Biochemistry, 39, 7973-7983.
[Gallagher 2001] Gallagher, J.; Kaderbhai, N.N.; Kaderbhai, M.A. Kinetic constants of signal peptidase I using cytochrome b5 as a precursor substrate (2001), Biochim. Biophys. Acta, 1550, 1-5.
[Zheng 2002] Zheng, F.; Angleton, E.L.; Lu, J.; Peng, S.B. In vitro and in vivo self-cleavage of Streptococcus pneumoniae signal peptidase I (2002), Eur. J. Biochem., 269, 3969-3977.
[Chu 2002] Chu, H.H.; Hoang, V.; Kreutzmann, P.; Hofemeister, B.; Melzer, M.; Hofemeister, J. Identification and properties of type I-signal peptidases of Bacillus amyloliquefaciens (2002), Eur. J. Biochem., 269, 458-469.
[Bruton 2003] Bruton, G.; Huxley, A.; O'Hanlon, P.; Orlek, B.; Eggleston, D.; Humphries, J.; Readshaw, S.; West, A.; Ashman, S.; Brown, M.; Moore, K.; Pope, A.; O'Dwyer, K.; Wang, L. Lipopeptide substrates for SpsB, the Staphylococcus aureus type I signal peptidase: design, conformation and conversion to alpha-ketoamide inhibitors (2003), Eur. J. Med. Chem., 38, 351-356.
[Nilsson 2002] Nilsson, IM.; Johnson, A.E.; von Heijne, Gunnar Cleavage of a tail-anchored protein by signal peptidase (2002), FEBS Lett., 516, 106-108.
[Peng 2001] Peng, S.B.; Wang, L.; Moomaw, J.; Peery, R.B.; Sun, P.M.; Johnson, R.B.; Lu, J.; Treadway, P Skatrud, P.L.; Wang, Q.M.: Biochemical characterization of signal peptidase I from gram-positive Streptococcus pneumoniae (2001), J. Bacteriol., 183, 621-627.
[Ichihara 1986] Ichihara, S.; Suzuki, T.; Suzuki, M.; Mizushima, S. Molecular cloning and sequencing of the sppA gene and characterization of the encoded protease IV, a signal peptide peptidase, of Escherichia coli (1986), J. Biol. Chem., 261, 9405-9411.
[Engel 1998] Engel, L.S.; Hill, J.M.; Caballero, A.R.; Green, L.C.; O'Callaghan, R.J. Protease IV, a unique extracellular protease and virulence factor from Pseudomonas aeruginosa (1998), J. Biol. Chem., 273, 16792-16797.
[Carlos 2000] Carlos, J.L.; Paetzel, M.; Brubaker, G.; Karla, A.; Ashwell, C.M.; Lively, M.O.; Cao, G.; Bullinger, P.; Dalbey, R.E. The role of the membrane-spanning domain of type I signal peptidases in substrate cleavage site selection (2000), J. Biol. Chem., 275, 38813-38822.
[Klenotic 2000] Klenotic, P.A; Carlos, J.L.; Samuelson, J.C.; Schuenemann, T.A.; Tschantz, W.R.; Paetzel, M.; Strynadka, N.C.J.; Dalbey, R.E. The role of the conserved box E residues in the active site of the Escherichia coli type I signal peptidase (2000), J. Biol. Chem., 275, 6490-6498.
[Paetzel 1998] Paetzel, M.; Dalbey, R.E.; Strynadka, N.C.J. Crystal structures of a bacterial signal peptidase in complex with a beta-lactam inhibitor (1998), Nature, 396, 186-190.
[Suciu 1997] Suciu, D.; Chatterjee, S.; Inouye, M. Catalytic efficiency of signal peptidase I of Escherichia coli is comparable to that of members of the serine protease family (1997), Protein Eng., 10, 1057-1060.
[Dalbey 1997] Dalbey, R.E.; Lively, M.O.; Bron,S.; Van Diijl, J.M. The chemistry and enzymology of the type I signal peptidases (1997), Protein Sci., 6, 1129-1138.
[Wang 2004] Wang, Y.; Bruckner, R.; Stein, R.L. Regulation of signal peptidase by phospholipids in membrane: characterization of phospholipid bilayer-incorporated Escherichia coli signal peptidase (2004), Biochemistry, 43, 265-270.
[Heimann 2006] Heimann, M.; Roman-Sosa, G.; Martoglio, B.; Thiel, H.J.; Rumenapf, T. Core protein of pestiviruses is processed at the C terminus by signal peptide peptidase (2006), J. Virol., 80, 1915-1921.
[Lammertyn 2004] Lammertyn, E.; Van Mellaert, L.; Meyen, E.; Lebeau, I.; De Buck, E.; Anne, J.; Geukens, N. Molecular and functional characterization of type I signal peptidase from Legionella pneumophila (2004), Microbiology, 150, 1475-1483.
[Musial-Siwek 2008a] Musial-Siwek, M.; Kendall, D.A.; Yeagle, P.L. Solution NMR of signal peptidase, a membrane protein (2008), Biochim. Biophys. Acta, 1778, 937-944.
[Buzder-Lantos 2009] Buzder-Lantos, P.; Bockstael, K.; Anne, J.; Herdewijn, P. Substrate based peptide aldehyde inhibits bacterial type I signal peptidase (2009), Bioorg. Med. Chem. Lett., 19, 2880-2883.
[Shipman 2009] Shipman, R.L.; Inoue, K. Suborganellar localization of plastidic type I signal peptidase 1 depends on chloroplast development (2009), FEBS Lett., 583, 938-942.
[Pene 2009] Pene, V.; Hernandez, C.; Vauloup-Fellous, C.; Garaud-Aunis, J.; Rosenberg, A.R. Sequential processing of hepatitis C virus core protein by host cell signal peptidase and signal peptide peptidase: a reassessment (2009), J. Viral Hepat., 16, 705-715.
[Harris 2009] Harris, D.A.; Powers, M.E.; Romesberg, F.E. Synthesis and biological evaluation of penem inhibitors of bacterial signal peptidase (2009), Bioorg. Med. Chem. Lett., 19, 3787-3790.
[Rao 2009] Rao, S.; Bockstael, K.; Nath, S.; Engelborghs, Y.; Anne, J.; Geukens, N. Enzymatic investigation of the Staphylococcus aureus type I signal peptidase SpsB - implications for the search for novel antibiotics (2009), FEBS J., 276, 3222-3234.
[Bockstael 2009a] Bockstael, K.; Geukens, N.; Rao, C.V.; Herdewijn, P.; Anne, J.; Van Aerschot, A. An easy and fast method for the evaluation of Staphylococcus epidermidis type I signal peptidase inhibitors (2009), J. Microbiol. Methods, 78, 231-237.
[Bockstael 2009b] Bockstael, K.; Geukens, N.; Van Mellaert, L.; Herdewijn, P.; Anne, J.; Van Aerschot, A. Evaluation of the type I signal peptidase as antibacterial target for biofilm-associated infections of Staphylococcus epidermidis (2009), Microbiology, 155, 3719-3729.
[Crauste 2011] Crauste, C.; Froeyen, M.; Anne, J.; Herdewijn, P. Asymmetric synthesis of new beta-lactam lipopeptides as bacterial signal peptidase I inhibitors (2011), Eur. J. Org. Chem., 2011, 3437-3449.
[Powers 2011] Powers, M.E.; Smith, P.A.; Roberts, T.C.; Fowler, B.J.; King, C.C.; Trauger, S.A.; Siuzdak, G.; Romesberg, F.E. Type I signal peptidase and protein secretion in Staphylococcus epidermidis (2011), J. Bacteriol., 193, 340-348.
[Byun 2010] Byun, H.; Halani, N.; Mertz, J.A.; Ali, A.F.; Lozano, M.M.; Dudley, J.P. Retroviral Rem protein requires processing by signal peptidase and retrotranslocation for nuclear function (2010), Proc. Natl. Acad. Sci. USA, 107, 12287-12292.
[Smith 2012] Smith, P.A.; Romesberg, F.E. Mechanism of action of the arylomycin antibiotics and effects of signal peptidase I inhibition (2012), Antimicrob. Agents Chemother., 56, 5054-5060.
[Ollinger 2012] Ollinger, J.; OMalley, T.; Ahn, J.; Odingo, J.; Parish, T. Inhibition of the sole type I signal peptidase of Mycobacterium tuberculosis is bactericidal under replicating and nonreplicating conditions (2012), J. Bacteriol., 194, 2614-2619.
[Schallenberger 2012] Schallenberger, M.A.; Niessen, S.; Shao, C.; Fowler, B.J.; Romesberg, F.E. Type I signal peptidase and protein secretion in Staphylococcus aureus (2012), J. Bacteriol., 194, 2677-2686.
[Midorikawa 2014] Midorikawa, T.; Endow, J.K.; Dufour, J.; Zhu, J.; Inoue, K. Plastidic type I signal peptidase 1 is a redox-dependent thylakoidal processing peptidase (2014), Plant J., 80, 592-603.
[Yeh 2018] Yeh, C.H.; Walsh, S.I.; Craney, A.; Tabor, M.G.; Voica, A.F.; Adhikary, R.; Morris, S.E.; Romesberg, F.E. Optimization of a beta-lactam scaffold for antibacterial activity via the inhibition of bacterial type I signal peptidase (2018), ACS Med. Chem. Lett., 9, 376-380 .
[Steed 2015] Steed, D.B.; Liu, J.; Wasbrough, E.; Miller, L.; Halasohoris, S.; Miller, J.; Somerville, B.; Hershfield, J.R.; Romesberg, F.E. Origins of Yersinia pestis sensitivity to the arylomycin antibiotics and the inhibition of type I signal peptidase (2015), Antimicrob. Agents Chemother., 59, 3887-3898 .
[Musik 2019] Musik, J.E.; Zalucki, Y.M.; Day, C.J.; Jennings, M.P. Efficient function of signal peptidase 1 of Escherichia coli is partly determined by residues in the mature N-terminus of exported proteins (2019), Biochim. Biophys. Acta, 1861, 1018-1022 .
[Walsh 2016] Walsh, S.I.; Craney, A.; Romesberg, F.E. Not just an antibiotic target exploring the role of type I signal peptidase in bacterial virulence (2016), Bioorg. Med. Chem., 24, 6370-6378 .